Overview Diagram of Ferroptosis Mechanism in Mycobacterium tuberculosis, EB Virus, and SARS-CoV-2 Infections
The relationship between ferroptosis and respiratory infectious diseases: a novel landscape for therapeutic approach. Longyan Hong, et al. Front Immunol. 2025;16(NA). PMC11959089, F1

Overview Diagram of Ferroptosis Mechanism in Mycobacterium tuberculosis, EB Virus, and SARS-CoV-2 Infections. (A) The necrosis of macrophages triggered by M. tuberculosis is closely linked to elevated levels of intracellular iron, increased mitochondrial superoxide, and enhanced lipid peroxidation. The use of iron chelators or inhibitors of lipid peroxidation effectively averted M. tuberculosis-induced macrophage necrosis. The nuclear factor (Nrf2) played a role in inhibiting the expression of Bach1 and regulating Gpx4 to mitigate ferroptosis. Additionally, the effector molecule PtpA secreted by M. tuberculosis promoted ferroptosis, thereby increasing its pathogenicity and ability to spread. (B) This panel outlines the molecular mechanisms through which EBV infects B cells and nasopharyngeal carcinoma (NPC) cell lines. EBV infection makes B cells reliant on the activity of SLC7A11 and Gpx4 to resist ferroptosis. In NPC cell lines, EBV infection activates the p62-Keap1-NRF2 pathway, leading to enhanced Nrf2 activity. This activation further upregulates downstream target genes, such as Gpx4 and xCT, which play a critical role in reducing lipid peroxidation and inhibiting the accumulation of lipid ROS, thereby preventing ferroptosis. (C) The accessory protein Orf7b of SARS-CoV-2 promotes ferroptosis through the c-Myc signaling pathway, leading to lung damage. The expression of ferroptosis-related genes ACSL1 and CREB5 in monocytes may further promote ferroptosis by regulating the inflammatory response. In lung cells infected with SARS-CoV-2, the mRNA levels of the ferroptosis marker PTGS2 are significantly increased. Additionally, ORF3a is considered a positive regulator of ferroptosis; it binds to Keap1, enhancing Keap1 stability, promoting the interaction between Keap1 and Nrf2, and thereby accelerating the degradation of Nrf2, which in turn facilitates ferroptosis

Text mining of the figure suggests these Homo sapiens genes: SLC7A11, GPX4, PTPA, PTGS2
